Ethanolamine utilization protein EutQ (eutQ, b2460, UniProt P76555)

Organism: Escherichia coli K-12 MG1655
EC: 2.7.2.1
General function: ethanolamine catabolic process

Gene Ontology
Function: ethanolamine catabolic process